Caption: Conceptual model of the time-dependent shift from photodynamic- to plasma-driven bacterial inactivation during combined PDT and SDBD. Early (≤ 10 min): Methylene blue (MB) is abundant, and bacterial killing is primarily mediated by photodynamic action. Mid (10–20 min): MB declines and plasma influence increases, leading to a transition in the dominant inactivation pathway. Late (≥ 20 min): MB is largely depleted, and plasma-derived chemistry sustains inactivation despite ongoing illumination. Schematic is conceptual and not to scale; see Fig. 5 for supporting data
Paper: Cold atmospheric plasma degrades methylene blue and shifts bacterial inactivation during photodynamic therapy. Ki Ho Baek, et al. Sci Rep. 2026;16(NA). PMC13099993, F7
Pathway figure: Conceptual model of the time-dependent shift from photodynamic- to plasma-driven bacterial inactivation during combined PDT and SDBD
